Curated chemical-gene interactions, Comparative Toxicogenomics Database
Organism: Mus musculus

Interactions in context:
- the compound inhibits the reaction [[lipopolysaccharide, E coli O55-B5 co-treated with Adenosine Triphosphate] results in increased secretion of CASP1 protein modified form] (PMID 29378952)
- the compound inhibits the reaction [[lipopolysaccharide, E coli O55-B5 co-treated with Nigericin] promotes the reaction [CASP1 protein binds to NLRP3 protein]] (PMID 29378952)
- 2-amino-6-(2-(cyclopropylmethoxy)-6-hydroxyphenyl)-4-piperidin-4-yl nicotinonitrile promotes the reaction [the compound inhibits the reaction [[lipopolysaccharide, E coli O55-B5 co-treated with Nigericin] results in increased secretion of IL1B protein]] (PMID 29378952)
- the compound inhibits the reaction [[lipopolysaccharide, E coli O55-B5 co-treated with Adenosine Triphosphate] results in increased expression of and results in increased secretion of IL1B protein] (PMID 29378952)
- the compound inhibits the reaction [[lipopolysaccharide, E coli O55-B5 co-treated with Nigericin] results in increased secretion of IL1B protein] (PMID 29378952)
- the compound inhibits the reaction [[lipopolysaccharide, E coli O55-B5 co-treated with Nigericin] promotes the reaction [PYCARD protein binds to NLRP3 protein]] (PMID 29378952)

Effects on cell and tissue processes:
- the compound affects the reaction [lipopolysaccharide, E coli O55-B5 results in increased detection of oxidative stress], in Body Regions (PMID 29378952)
- the compound affects the reaction [lipopolysaccharide, E coli O55-B5 results in increased inflammatory response], in Body Regions (PMID 29378952)

Compound: dapansutrile (MeSH C000627877)
